MNXR113856: NDP-alpha-D-glucose:D-glucose 1-alpha-D-glucosyltransferase

Reaction: D-glucose (MNXM1364061) + an NDP-alpha-D-glucose (MNXM741132) = alpha,alpha-trehalose (MNXM1364185) + NDP (MNXM735702)
Not balanced or not checked.
EC numbers: 2.4.1.245 (alpha,alpha-trehalose synthase)

The same reaction in each source database:
- KEGG R10525 (NDP-alpha-D-glucose:D-glucose 1-alpha-D-glucosyltransferase): NDP-glucose + D-Glucose <=> alpha,alpha-Trehalose + NDP
